# EPS15L1
Organism: Homo sapiens
Protein name: Epidermal growth factor receptor substrate 15-like 1

Ligands in cell-cell communication lists:
1. HDGFL3 (Hepatoma-derived growth factor-related protein 3): listed by Qiao 2014